# kappa-carrageenase
EC 3.2.1.83
Class: Hydrolases > Glycosylases > Glycosidases, i.e. enzymes that hydrolyse O- and S-glycosyl compounds
Systematic name: kappa-carrageenan 4-beta-D-glycanohydrolase (configuration-retaining)
Also called: kappa-carrageenan 4-beta-D-glycanohydrolase

[Reaction]
Endohydrolysis of (1->4)-beta-D-linkages between D-galactose 4-sulfate and 3,6-anhydro-D-galactose in kappa-carrageenans

[Comment]
The main products of hydrolysis are neocarrabiose-sulfate and neocarratetraose-sulfate [5]. Unlike EC 3.2.1.157 (iota-carrageenase), but similar to EC 3.2.1.81 (beta-agarase), this enzyme proceeds with retention of the anomeric configuration.

[Orthologs]
kappa-carrageenase (cgkA, K20846)

[History]
EC 3.2.1.83 created 1972, modified 2006

[References]
Weigl J and Yaphe W. The enzymic hydrolysis of carrageenan by Pseudomonas carrageenovora: purification of a kappa-carrageenase. Can J Microbiol 12:939-47 (1966) PMID:5972647
Potin P et al. Purification and characterization of a new kappa-carrageenase from a marine Cytophaga-like bacterium. Eur J Biochem 201:241-7 (1991) PMID:1915370
Potin P et al. Processing and hydrolytic mechanism of the cgkA-encoded kappa-carrageenase of Alteromonas carrageenovora. Eur J Biochem 228:971-5 (1995) PMID:7737202
Michel G et al. Expression, purification, crystallization and preliminary x-ray analysis of the kappa-carrageenase from Pseudoalteromonas carrageenovora. Acta Crystallogr D Biol Crystallogr 55:918-20 (1999) PMID:10089334
Michel G et al. The kappa-carrageenase of P. carrageenovora features a tunnel-shaped active site: a novel insight in the evolution of Clan-B glycoside hydrolases. Structure 9:513-25 (2001) PMID:11435116
